3-Butylidene-7-hydroxyphthalide
KEGG compound C09921

[Properties]
- Formula: C12H12O3
- Exact mass: 204.0786
- Mol weight: 204.22

[Cross-references]
- CAS: 93236-67-0
- PubChem: 12107
- ChEBI: 1458
- KNApSAcK: C00002983
- J-GLOBAL: J181.417F
